cipralisant
Type: synthetic organic

Targets:
H3 receptor [Hrh3] (agonist, full agonist; pKi 9.5; rat; PMID 12393057)
H3 receptor [HRH3] (agonist, full agonist; pKi 8.6; human; PMID 12393057)